# UDP-N-acetylglucosamine--dolichyl-phosphate N-acetylglucosaminephosphotransferase
KEGG ortholog K01001
Symbol: ALG7, DPAGT1, aglH
EC: 2.7.8.15

[Reactions catalysed]
* UDP-N-acetyl-alpha-D-glucosamine + Dolichyl phosphate <=> UMP + N-Acetyl-D-glucosaminyldiphosphodolichol (R05969)

[Pathways]
* N-Glycan biosynthesis (map00510)
* Metabolic pathways (map01100)

[Modules]
* N-glycan precursor biosynthesis (M00055)

[Diseases]
* Congenital disorders of glycosylation type I (H00118)
* Congenital myasthenic syndrome (H00770)

[Functional classification]
* KEGG Orthology (KO) > Brite Hierarchies > Protein families: metabolism > Glycosyltransferases
* Enzymes > 2. Transferases > 2.7  Transferring phosphorus-containing groups > 2.7.8  Transferases for other substituted phosphate groups > 2.7.8.15  UDP-N-acetylglucosamine---dolichyl-phosphate N-acetylglucosaminephosphotransferase
* Glycosyltransferases > N-Glycan biosynthesis > Dol-linked oligosaccharide
* Glycosyltransferase reactions [br08203.html] > N-Acetylglucosaminyltransferase reactions

[Genes in model organisms]
* Homo sapiens (human): DPAGT1
* Mus musculus (house mouse): Dpagt1
* Drosophila melanogaster (fruit fly): Alg7
* Caenorhabditis elegans (nematode): algn-7
* Saccharomyces cerevisiae (budding yeast): ALG7
* Arabidopsis thaliana (thale cress): GPT, AT3G57220
* Rattus norvegicus (rat): Dpagt1
* Danio rerio (zebrafish): dpagt1
* Schizosaccharomyces pombe (fission yeast): gpt2
* Oryza sativa japonica (Japanese rice): 4344180

[Cross-references]
* COG: COG0472
* GO: 0003975

[References]
* Eckert V et al. Cloning and functional expression of the human GlcNAc-1-P transferase, the enzyme for the committed step of the dolichol cycle, by heterologous complementation in Saccharomyces cerevisiae. Glycobiology 8:77-85 (1998) PMID:9451016
